Fanconi anemia
Organism: Homo sapiens. WikiPathways WP5465.
Classified as: Fanconi anemia

The Fanconi anemia pathway is a biochemical network that helps repair DNA, replicate DNA, and perform other cellular functions. The pathway's main function is to remove DNA interstrand crosslinks (ICLs), which are barriers that can prevent DNA replication and genetic transcription. The Fanconi anemia pathway uses components from other DNA repair processes, including: Homologous recombination (HR), Nucleotide excision repair (NER), and Translesion synthesis (TLS). The pathway also helps stabilize replication forks and regulate cytokinesis.

How the pathway is wired (the order is not curated; it follows the arrows of the diagram):
1. FA Anchor complex binds CENPS (PMID 35596788)
2. FA Anchor complex binds CENPX (PMID 35596788)
3. FA Anchor complex binds FAAP24 (PMID 35596788)
4. FA Anchor complex binds FANCM (PMID 35596788)
5. FANCM binds FA Core complex (PMID 35596788)
6. FANCM binds FANCF (PMID 35596788)
7. FA Core complex binds CEF subcomplex (PMID 35596788)
8. FA Core complex binds BL100 subcomplex (PMID 35596788)
9. FA Core complex binds AG20 subcomplex (PMID 35596788)
10. CEF subcomplex binds FANCF (PMID 35596788)
11. CEF subcomplex binds FANCC (LOC105376156) (PMID 35596788)
12. CEF subcomplex binds FANCE (PMID 35596788)
13. FANCC (LOC105376156) binds ID2 complex (PMID 35596788)
14. ID2 complex binds FANCI (PMID 35596788)
15. ID2 complex binds FANCD2 (PMID 35596788)
16. ID2 complex binds ERCC1-ERCC4 (The ubiquitinated ID2 complex promotes ICL unhooking by the XPF-ERCC endonuclease supported by a scaffold protein (SLX4. figure 2); PMID 35596788)
17. FANCD2 binds MCM2 (PMID 23993743)
18. ERCC1-ERCC4 binds ERCC1 (PMID 35596788)
19. ERCC1-ERCC4 binds ERCC4 (PMID 35596788)
20. FANCE binds ID2 complex (PMID 35596788)
21. FANCE binds FANCD2 (PMID 24451376)
22. BL100 subcomplex binds FANCB (PMID 35596788)
23. BL100 subcomplex binds FANCL (PMID 35596788)
24. BL100 subcomplex binds FAAP100 (PMID 35596788)
25. FANCL binds ID2 complex (PMID 35596788)
26. AG20 subcomplex binds FANCG (PMID 35596788)
27. AG20 subcomplex binds FANCA (PMID 35596788)
28. AG20 subcomplex binds FAAP20 (PMID 35596788)
29. FANCA binds FAAP100 (PMID 17396147)
30. FANCA binds SMARCA4 (PMID 11726552)
31. FAAP20 binds REV1 (PMID 35596788)
32. FAAP20 binds FANCD2 (PMID 27277787)
33. ATR binds FANCM (PMID 35596788)
34. ATR binds FANCI (PMID 35596788)
35. ATR binds FANCD2 (PMID 35596788)
36. ATM binds FANCM (PMID 35596788)
37. ATM binds FANCI (PMID 35596788)
38. ATM binds FANCD2 (PMID 35596788)
39. HSP90B1 binds FANCC (LOC105376156) (PMID 9596688)
40. UBE2T binds FANCL (PMID 35596788)
41. UHRF1 binds ID2 complex (PMID 35596788)
42. PSMB3 binds FANCD2 (PMID 17671210)
43. UHRF2 binds ID2 complex (PMID 35596788)
44. PTEN binds FANCD2 (PMID 27819275)
45. USP1 binds ID2 complex (PMID 35596788)
46. FAN1 binds ID2 complex (PMID 35596788)
47. EGFR binds FANCD2 (PMID 23966292)
48. MEN1 binds FANCD2 (PMID 12874027)
49. CEBPD binds FANCD2 (PMID 20805509)
50. CTDP1 binds FANCI (PMID 31240132)
51. SLX4 binds ERCC1-ERCC4 (PMID 35596788)
52. BRIP1 binds FANCD2 (PMID 25659033)
53. BRIP1 binds BRCA2 (PMID 25659033)
54. BRIP1 binds BRCA1 (PMID 35596788)
55. BRCA2 binds FANCD2 (PMID 25659033)
56. BRCA1 binds BRCA2 (PMID 35596788)
57. BRCA1 binds RAD51 (PMID 35596788)
58. BRCA1 binds PALB2 (PMID 35596788)
59. PALB2 binds BRCA2 (PMID 35596788)
60. DCLRE1B binds FANCD2 (PMID 23863462)
61. DCLRE1B binds BRCA1 (PMID 23863462)
62. RAD51C binds BRCA2 (PMID 35596788)
63. RAD51C binds PALB2 (PMID 35596788)
64. XRCC2 binds RAD51 (PMID 35596788)
65. MDC1 binds PALB2 (PMID 27277787)
66. MRE11 binds FANCD2 (PMID 19609304)
67. MRE11 binds RAD50 (PMID 19609304)
68. RAD50 binds FANCD2 (PMID 19609304)
69. RAD50 binds NBN (PMID 19609304)
70. NBN binds MRE11 (PMID 19609304)
71. NBN binds FANCD2 (PMID 19609304)

Also drawn, without a connecting line: MAD2L2; RFWD3

Members (49): BRCA2, UBE2T, SMARCA4, HSP90B1, MRE11, CENPX, CEBPD, MDC1, CENPS, MEN1, EGFR, CTDP1, FANCM, PSMB3, NBN, RAD50, REV1, MCM2, FAAP20, FANCA, FANCB, FAAP24, FANCG, FANCL, LOC105376156, BRCA1, FAAP100, FANCI, FANCD2, FANCE, FANCF, DCLRE1B, XRCC2, PALB2, RAD51, SLX4, PTEN, ATM, ERCC4, BRIP1, RAD51C, MAD2L2, RFWD3, UHRF1, UHRF2, FAN1, USP1, ATR, ERCC1

Diagram labels: Legend; Gene; Fanconi anemia complementation group; (Sub)Complex
Literature for components:
- BRCA2: PMID 38023254
- UBE2T: PMID 38023254
- SMARCA4: PMID 11726552
- HSP90B1: PMID 9596688
- MRE11: PMID 19609304
- CENPX: PMID 35596788
- CEBPD: PMID 20805509
- MDC1: PMID 27277787
- CENPS: PMID 35596788
- MEN1: PMID 12874027
- EGFR: PMID 23966292
- CTDP1: PMID 31240132
- FANCM: PMID 38023254
- PSMB3: PMID 17671210
- NBN: PMID 19609304
- REV1: PMID 22266823
- MCM2: PMID 23993743
- FAAP20: PMID 22266823
- FANCA: PMID 38023254
- FANCB: PMID 38023254
- FAAP24: PMID 38023254
- FANCG: PMID 38023254
- FANCL: PMID 38023254
- FANCC (LOC105376156): PMID 38023254
- BRCA1: PMID 38023254
- FAAP100: PMID 38023254
- FANCI: PMID 38023254
- FANCD2: PMID 38023254
- FANCE: PMID 38023254
- FANCF: PMID 38023254
- FA Core complex: PMID 35596788
- DCLRE1B: PMID 23863462
- XRCC2: PMID 38023254
- PALB2: PMID 38023254
- RAD51: PMID 38023254
- SLX4: PMID 38023254
- PTEN: PMID 27819275
- ATM: PMID 35596788
- ERCC4: PMID 38023254
- BRIP1: PMID 38023254
- RAD51C: PMID 38023254
- AG20 subcomplex: PMID 35596788
- CEF subcomplex: PMID 35596788
- BL100 subcomplex: PMID 35596788
- FA Anchor complex: PMID 35596788
- ID2 complex: PMID 35596788
- MAD2L2: PMID 35596788
- RFWD3: PMID 35596788
- UHRF1: PMID 35596788
- UHRF2: PMID 35596788
- FAN1: PMID 35596788
- USP1: PMID 35596788
- ATR: PMID 35596788
- ERCC1-ERCC4: PMID 35596788
- ERCC1: PMID 35596788
References:
- Hu WF et al. (2019) CTDP1 regulates breast cancer survival and DNA repair through BRCT-specific interactions with FANCI DOI: 10.1038/s41420-019-0185-3. PMID 31240132
- Roques C et al. (2009) MRE11-RAD50-NBS1 is a critical regulator of FANCD2stability and function during DNA double-strand break repair DOI: 10.1038/emboj.2009.193. PMID 19609304
- Otsuki T et al. (2001) Fanconi anemia protein, FANCA, associates with BRG1, a component of the human SWI/SNF complex. DOI: 10.1093/hmg/10.23.2651. PMID 11726552
- Hoshino T et al. (1998) Molecular chaperone GRP94 binds to the Fanconi anemia group C protein and regulates its intracellular expression . PMID 9596688
- Lossaint G et al. (DOI: 10.1016/j.molcel.2013.07.023) FANCD2 binds MCM proteins and controls replisome function upon activation of s phase checkpoint signaling. Mol Cell. PMID 23993743
- Kaljunen H et al. (2023) Fanconi anemia pathway regulation by FANCI in prostate cancer . PMID 38023254
- Peake JD et al. (2022) Fanconi anemia: current insights regarding epidemiology, cancer, and DNA repair DOI: 10.1007/s00439-022-02462-9. PMID 35596788
- Raghunandan M et al. . PMID 25659033
- Jacquemont C et al. (2007) Proteasome function is required for DNA damage response and fanconi anemia pathway activation DOI: 10.1158/0008-5472.CAN-07-1015. PMID 17671210
- Pfäffle HN et al. (2013) EGFR-activating mutations correlate with a Fanconi anemia-like cellular phenotype that includes PARP inhibitor sensitivity. DOI: 10.1158/0008-5472.CAN-13-0044. PMID 23966292
- Wang J et al. (2010) CCAAT/enhancer binding protein delta (C/EBPdelta, CEBPD)-mediated nuclear import of FANCD2 by IPO4 augments cellular response to DNA damage. DOI: 10.1073/pnas.1002603107. PMID 20805509
- Mamrak NE et al. (2017) Recent discoveries in the molecular pathogenesis of the inherited bone marrow failure syndrome Fanconi anemia. DOI: 10.1016/j.blre.2016.10.002. PMID 27760710
- Kim H et al. (2012) Regulation of Rev1 by the Fanconi anemia core complex DOI: 10.1038/nsmb.2222. PMID 22266823
- Zhao J et al. (2023) Research progress of the Fanconi anemia pathway and premature ovarian insufficiency†. DOI: 10.1093/biolre/ioad110. PMID 37669135
- Mason JM et al. (2013) The SNM1B/APOLLO DNA nuclease functions in resolution of replication stress and maintenance of common fragile site stability DOI: 10.1093/hmg/ddt340. PMID 23863462
- Vuono EA et al. (2016) The PTEN phosphatase functions cooperatively with the Fanconi anemia proteins in DNA crosslink repair DOI: 10.1038/srep36439. PMID 27819275
- Jin S et al. (2003) Menin associates with FANCD2, a protein involved in repair of DNA damage . PMID 12874027
- Bick G et al. (2017) Coordination of the recruitment of the FANCD2 and PALB2 Fanconi anemia proteins by an ubiquitin signaling network. DOI: 10.1007/s00412-016-0602-9. PMID 27277787
- Polito D et al. (2014) The carboxyl terminus of FANCE recruits FANCD2 to the Fanconi Anemia (FA) E3 ligase complex to promote the FA DNA repair pathway. DOI: 10.1074/jbc.M113.533976. PMID 24451376
- Ling C et al. (2007) FAAP100 is essential for activation of the Fanconi anemia-associated DNA damage response pathway. EMBO J. PMID 17396147